Organism: Lactobacillus gasseri (strain ATCC 33323 / DSM 20243 / BCRC 14619 / CIP 102991 / JCM 1131 / KCTC 3163 / NCIMB 11718 / NCTC 13722 / AM63)

Sub-pathway: NAD(+) from deamido-NAD(+) (ammonia route)
Step 1 of 1: NH(3)-dependent NAD(+) synthetase, gene nadE (LGAS_1527), UniProt Q041J1, EC 6.3.1.5
  deamido-NAD(+) + NH4(+) + ATP = AMP + diphosphate + NAD(+) + H(+) [RHEA:21188]
  Evidence for the pathway: by sequence model

Pathway: NAD(+) biosynthesis (cofactor biosynthesis) in Lactobacillus gasseri (strain ATCC 33323 / DSM 20243 / BCRC 14619 / CIP 102991 / JCM 1131 / KCTC 3163 / NCIMB 11718 / NCTC 13722 / AM63).
